(R)-pantothenate biosynthesis in Wigglesworthia glossinidia brevipalpis

Class: Cofactor biosynthesis

Sub-pathway: (R)-pantoate from 3-methyl-2-oxobutanoate
Step 1 of 2: 3-methyl-2-oxobutanoate hydroxymethyltransferase, gene panB (WIGBR4490), UniProt Q8D2A5, EC 2.1.2.11
  (6R)-5,10-methylene-5,6,7,8-tetrahydrofolate + 3-methyl-2-oxobutanoate + H2O = 2-dehydropantoate + (6S)-5,6,7,8-tetrahydrofolate [RHEA:11824]
  Cofactors: Mg(2+)
  Location: Cytoplasm
  Evidence for the pathway: by sequence model

Sub-pathway: (R)-pantothenate from (R)-pantoate and beta-alanine
Step 1 of 1: Pantothenate synthetase, gene panC (WIGBR4480), UniProt Q8D2A6, EC 6.3.2.1
  (R)-pantoate + beta-alanine + ATP = (R)-pantothenate + AMP + diphosphate + H(+) [RHEA:10912]
  Location: Cytoplasm
  Evidence for the pathway: by sequence model
